Pathway figure: Working model for the role of WRN in the signaling pathways involved in pancreatic cancer cells
Paper: Werner syndrome as a hereditary risk factor for exocrine pancreatic cancer. Stephen G Chun, et al. Cancer Biol Ther. 2010 Sep 1;10(5):430-437. PMC3040966, Figure 4

Caption: A working model for the role of WRN in the signaling pathways involved in pancreatic cancer cells. The epidermal growth factor receptor (EGFR) pathway is a key mediator of cellular proliferation and survival in exocrine pancreas and pancreatic adenocarcinoma. We propose that downregulation of WRN expression by oncogenic K-RAS signaling, DNA methyltransferases (DNMTs) or a loss-of-heterozygosity (LOH), contributes to cellular proliferation and survival in pancreatic neoplasia by preventing p53-mediated transcription of p21CDKN1A and promoting the NF-κB signaling cascade. EGFR, receptor dimer; AKT, a serine/threonine-specific protein kinase; DSB, double-stranded DN A break; ER K, extracellular-signal related kinases; IKK, IkB kinase; MEK, mitogen-activated protein kinase; RAF, a protein serine/threonine protein kinase. →, activates; ⊣, inhibits.
